Candidate Homo sapiens genes, from OCR of the figure and alias matching: RBP4, STRA6, DHRS3, ALDH1A1, ALDH1A2, ALDH1A3
Candidate Mus musculus genes, from OCR of the figure and alias matching: Rbp4, Stra6, Dhrs3, Aldh1a1, Aldh1a2, Aldh1a3

Caption: Summary diagram of transport, signaling and degradation of vitamin A metabolism and RA synthesis. Retinol is transported throughout the vasculature and taken up by target cells where it is oxidized in a two-step reaction into retinoic acid (RA). β-carotene provides an alternative pathway by conversion into retinal by BCDO1 (b-carotene-15,15-dioxygenase). Once converted, RA can diffuse from the synthesizing cell and is either degraded by CYP26 enzymes or regulates cell signaling in target cells.
Paper: Identifying vitamin A signaling by visualizing gene and protein activity, and by quantification of vitamin A metabolites. Stephen R. Shannon, et al. Methods Enzymol. ;637:367-418. PMC7565286, F1
Pathway figure: Summary diagram of transport, signaling and degradation of vitamin A metabolism and RA synthesis
